Reaction: Lividamine (MNXM164891) + O2 (MNXM735438) = 6'-Oxolividamine (MNXM166601) + H2O2 (MNXM732620)
Mass and charge balanced.
Compounds:
- Lividamine (MNXM164891; chebi:176943), C12H25N3O6, charge 0, SMILES N[C@@H]1C[C@H](O)[C@@H](CO)O[C@@H]1O[C@H]1[C@H](O)[C@@H](O)[C@H](N)C[C@@H]1N
- O2 (MNXM735438; chebi:15379), O2, charge 0, SMILES O=O
- 6'-Oxolividamine (MNXM166601; chebi:182959), C12H23N3O6, charge 0, SMILES N[C@@H]1C[C@H](O)[C@@H](C=O)O[C@@H]1O[C@H]1[C@H](O)[C@@H](O)[C@H](N)C[C@@H]1N
- H2O2 (MNXM732620; chebi:16240), H2O2, charge 0, SMILES [H]OO[H]

The same reaction in each source database:
- KEGG: Lividamine + Oxygen <=> 6'-Oxolividamine + Hydrogen peroxide

Names: lividamine:oxygen 6'-oxidoreductase
EC numbers: 1.1.3.-
Source identifiers: KEGG R11273
MetaNetX MNXR114571
